Regulated entity: NECTIN2
Type: protein
Organism: Homo sapiens
Identifier: Q92692
Protein name: Nectin-2

Curated causal relations that act on it:
- SRC (Proto-oncogene tyrosine-protein kinase Src) acts, with unknown effect, on NECTIN2 by phosphorylation at Tyr505 (EGEEEEEyLDKINPI).
  Evidence (PMID 10962558; in vitro): An inhibitor specific for Src family kinase or expression of Csk reduced tyrosine phosphorylation of nectin-2delta. In addition, Src kinase tyrosine phosphorylates the recombinant cytoplasmic region of nectin-2delta in vitro. The major tyrosine phosphorylation site of nectin-2delta was Tyr505 in the cytoplasmic region